Relations of Homo sapiens MIR2114 in Comparative Toxicogenomics Database, through Pathway Commons

MIR2114 is affected by Carbon [PMID 26068961]; benzo[a]pyrene [PMID 27901495]; bisphenol A [PMID 31601247]; chenodeoxycholic acid [PMID 27174168]; fulvestrant [PMID 31601247].